Organism: Homo sapiens

Regulation collected from pathway and interaction resources:
SFPQ (Splicing factor, proline- and glutamine-rich) activates [this gene product] [HINT, HPRD, IntAct, Lit-BM-17, SPIKE; PMID 11259580, 12403470, 17452459, 18042045, 33961781, 35245601, 35271311, 36209820, 21988832, 25959826, 30021884, 17507659, 10858305, 17145710, 20421735]
RIPK3 (Receptor-interacting serine/threonine-protein kinase 3) acts on [this gene product] [PhosphoPoint, SPIKE; PMID 14743216, 17145710]
TBK1 (Serine/threonine-protein kinase TBK1) acts on [this gene product] [PhosphoPoint, SPIKE; PMID 14743216, 17145710]
NEAT1 acts on [this gene product] [lncrnadb; PMID 19106332]
Binding partners, no direction known: AR [HPRD, NetPath, SPIKE; PMID 12810069, 16713569]; CRTC2 [DIP, Lit-BM-17; PMID 18077367]; FXR2 [HPRD, SPIKE; PMID 16189514, 16713569]; GAPDH [SPIKE; PMID 19650766]; LIG4 [SPIKE; PMID 20421735]; MAD1L1 [HPRD, SPIKE; PMID 16189514, 16713569]; MATR3 [SPIKE; PMID 11525732]; [this gene product] [DIP, HINT, HPRD, IntAct, Lit-BM-17; PMID 22416126, 16148043, 23555304, 27303796, 35245601, 16189514, 21988832]; PIN1 [HINT, HPRD, IntAct, SPIKE; PMID 15701524, 16055720, 16189514, 25416956, 16713569]; PLEKHF2 [HPRD, SPIKE; PMID 16189514]; POLR1H [HPRD, SPIKE; PMID 16189514, 16713569]; PSPC1 [DIP, HINT, HPRD, HuRI, IntAct, SPIKE; PMID 22416126, 16148043, 33961781, 35271311, 16169070, 25416956, 32296183]; XRCC5+XRCC6 [SPIKE; PMID 20421735]

Intercellular roles and location: intracellular
NetPath pathways: Androgen receptor (AR)

Target: NONO
Identifier: Q15233
Protein name: Non-POU domain-containing octamer-binding protein